Organism: Escherichia coli O157:H7 (strain EC4115 / EHEC)

Member: S-adenosylmethionine:tRNA ribosyltransferase-isomerase, gene queA (ECH74115_0485), UniProt B5Z2W1, EC 2.4.99.17
  7-aminomethyl-7-carbaguanosine(34) in tRNA + S-adenosyl-L-methionine = epoxyqueuosine(34) in tRNA + adenine + L-methionine + 2 H(+) [RHEA:32155]
  Location: Cytoplasm
  Function: Transfers and isomerizes the ribose moiety from AdoMet to the 7-aminomethyl group of 7-deazaguanine (preQ1-tRNA) to give epoxyqueuosine (oQ-tRNA).
  Evidence for the pathway: by sequence model
Member: NADPH-dependent 7-cyano-7-deazaguanine reductase, gene queF (ECH74115_4058), UniProt B5Z3F9, EC 1.7.1.13
  7-aminomethyl-7-carbaguanine + 2 NADP(+) = 7-cyano-7-carbaguanine + 2 NADPH + 3 H(+) [RHEA:13409]
  Location: Cytoplasm
  Evidence for the pathway: by sequence model
Member: Queuine tRNA-ribosyltransferase, gene tgt (ECH74115_0486), UniProt B5Z2W2, EC 2.4.2.29
  7-aminomethyl-7-carbaguanine + guanosine(34) in tRNA = 7-aminomethyl-7-carbaguanosine(34) in tRNA + guanine [RHEA:24104]
  Cofactors: Zn(2+)
  Evidence for the pathway: by sequence model

Pathway: tRNA-queuosine biosynthesis (trna modification) in Escherichia coli O157:H7 (strain EC4115 / EHEC).
